Automatic matches of the figure's words to Homo sapiens gene names (unchecked): PTH, PTH1R, STAT3, RUNX2, SOX9, MSX2, TLR4, MYD88, CTNNB1, SIRT1, LRP5, OGT, MTOR
Automatic matches of the figure's words to Mus musculus gene names (unchecked): Pth, Pth1r, Stat3, Runx2, Sox9, Msx2, Tlr4, Myd88, Ctnnb1, Sirt1, Lrp5, Ogt, alp, Mtor

Caption: Multifactorial signaling is involved in VSMC osteo/chondrogenic transdifferentiation regulation. Various molecules directly or indirectly mediate the VSMC osteo/chondrogenic transdifferentiation process via cross-talking interaction. For example, phosphate and ECM components activate the TLR4/NF-κB signaling pathway to upregulate the osteogenic transcriptional factors Runx2 and BMP2. Moreover, calcium and phosphate activate the Pit-1 signaling pathway and interact with the IL-6 and PTH signaling pathways. PTH binds to PTH1R and ignites NF-κB signaling pathways through ERK1/2, integrating TNF-α stimulation. Additionally, TNF-α stimulates AP-1 via c-FOS to increase osteo-/chondrogenic genes expression, coordinating the IL-6/sIL-6R/STAT3/p53/p21 pathways to trigger VSMC transdifferentiation. As an interfering agent, IMD1-53 upregulates Sirt1 by activating the cAMP/PKA signaling pathway or upregulating α-klotho levels via the CRLR/RAMP3 complex to inhibit Wnt/β-catenin signaling. miR-30B promotes the MMP and autophagy-related to the mTOR signal pathway, and crosstalk exists between this signaling pathway and NF-κB. PTH, parathyroid hormone; TLR4, toll-like receptor 4; ERK1/2, Extracellular regulated protein kinases 1/2; PTH1R, parathyroid hormone 1 receptor; sIL-6R, soluble IL-6 receptor; STAT3, signal transducer and activator of transcription 3; IMD1-53, intermedin 1-53; CRLR, calcitonin receptor-like receptor; RAMP3, receptor activity-modifying protein-3; and MMP, mitochondrial membrane potential.
Paper: Vascular Calcification in Chronic Kidney Disease: An Update and Perspective. Si-Chong Ren, et al. Aging Dis. 2022 Jun;13(3):673-697. PMC9116919, F2
Pathway figure: Vascular Calcification in Chronic Kidney Disease: An Update and Perspective
